Cell Adhesion Molecules and Their Ligands (part 2 of 3)
KEGG BRITE hierarchy ko04516

## 1. Immunoglobulin Superfamily
  LU; Lutheran blood group glycoprotein [KO:K06578]
    VLA-4  Cell adhesion molecules (CAMs)
      K06483 ITGA4; integrin alpha 4
      K05719 ITGB1; integrin beta 1
    Laminin-10  Extracellular matrix (ECM) components
      ------ LAMA5; laminin, alpha 5 [HSA:3911] [KO:06240]
      K05636 LAMB1; laminin, beta 1
      K05635 LAMC1; laminin, gamma 1
    Laminin-11  Extracellular matrix (ECM) components
      ------ LAMA5; laminin, alpha 5 [HSA:3911] [KO:06240]
      K06243 LAMB2; laminin, beta 2
      K05635 LAMC1; laminin, gamma 1
    Laminin-14  Extracellular matrix (ECM) components
      K06241 LAMA4; laminin, alpha 4
      K06243 LAMB2; laminin, beta 2
      K06247 LAMC3; laminin, gamma 3
  MCAM, CD146; melanoma cell adhesion molecule [KO:K06534]
    K06534 MCAM, CD146; melanoma cell adhesion molecule  Cell adhesion molecules (CAMs)
    Laminin-8  Extracellular matrix (ECM) components
      K06241 LAMA4; laminin, alpha 4
      K05636 LAMB1; laminin, beta 1
      K05635 LAMC1; laminin, gamma 1
    K06828 MDK; midkine  Soluble ligands
  F11R, JAM1; junctional adhesion molecule 1 [KO:K06089]
    K06089 F11R, JAM1; junctional adhesion molecule 1  Cell adhesion molecules (CAMs)
    K06735 JAM2; junctional adhesion molecule 2  Cell adhesion molecules (CAMs)
    K06785 JAM3; junctional adhesion molecule 3  Cell adhesion molecules (CAMs)
    LFA-1  Cell adhesion molecules (CAMs)
      K05718 ITGAL; integrin alpha L
      K06464 ITGB2; integrin beta 2
    Mammalian orthoreovirus 1 [TAX:10884] [RS:NC_004255], sigma1  Viruses
    Mammalian orthoreovirus 3 [TAX:10886] [RS:NC_004274], sigma1  Viruses
  JAM2; junctional adhesion molecule 2 [KO:K06735]
    K06089 F11R, JAM1; junctional adhesion molecule 1  Cell adhesion molecules (CAMs)
    K06735 JAM2; junctional adhesion molecule 2  Cell adhesion molecules (CAMs)
    K06785 JAM3; junctional adhesion molecule 3  Cell adhesion molecules (CAMs)
    VLA-4  Cell adhesion molecules (CAMs)
      K06483 ITGA4; integrin alpha 4
      K05719 ITGB1; integrin beta 1
  JAM3; junctional adhesional molecule 3 [KO:K06785]
    K06089 F11R, JAM1; junctional adhesion molecule 1  Cell adhesion molecules (CAMs)
    K06735 JAM2; junctional adhesion molecule 2  Cell adhesion molecules (CAMs)
    K06785 JAM3; junctional adhesion molecule 3  Cell adhesion molecules (CAMs)
    CR3, Mac-1  Cell adhesion molecules (CAMs)
      K06461 ITGAM; integrin alpha M
      K06464 ITGB2; integrin beta 2
  JAM4, JCAM; junctional adhesion molecule 4 [KO:K06786]
    K06786 JAM4, JCAM; junctional adhesion molecule 4  Cell adhesion molecules (CAMs)
    K05631 AIP3, WWP3, BAIAP1; atrophin-1 interacting protein 3 (BAI1-associated protein 1)  Other cell surface / pericellular molecules
  ESAM; endothelial cell adhesion molecule [KO:K06787]
    K06787 ESAM; endothelial cell adhesion molecule  Cell adhesion molecules (CAMs)
    K05631 AIP3, WWP3, BAIAP1; atrophin-1 interacting protein 3 (BAI1-associated protein 1)  Other cell surface / pericellular molecules
  CXADR, CAR; coxsackievirus and adenovirus receptor [KO:K06788]
    K06788 CXADR, CAR; coxsackievirus and adenovirus receptor  Cell adhesion molecules (CAMs)
    Laminin-1  Extracellular matrix (ECM) components
      ------ LAMA1; laminin, alpha 1 [HSA:284217] [KO:K05637]
      K05636 LAMB1; laminin, beta 1
      K05635 LAMC1; laminin, gamma 1
    K05717 FN1; fibronectin 1  Extracellular matrix (ECM) components
    K06252 TN; tenascin  Extracellular matrix (ECM) components
    K06254 AGRN; agrin  Extracellular matrix (ECM) components
    Coxsackievirus B1 (strain Japan) [TAX:103902], VP1, 2, 3  Viruses
    Coxsackievirus B2 (strain Ohio-1) [TAX:231473], VP1, 2, 3  Viruses
    Coxsackievirus B3 (strain Nancy) [TAX:103903], VP1, 2, 3  Viruses
    Coxsackievirus B3 (strain Woodruff) [TAX:103904], VP1, 2, 3  Viruses
    Coxsackievirus B4 (strain E2) [TAX:103905], VP1, 2, 3  Viruses
    Coxsackievirus B4 (strain JVB / Benschoten / New York/51) [TAX:103906], VP1, 2, 3  Viruses
    Coxsackievirus B5 (strain Peterborough / 1954/UK/85) [TAX:103907], VP1, 2, 3  Viruses
    Coxsackievirus B6 (strain Schmitt) [TAX:231474], VP1, 2, 3  Viruses
    Human adenovirus type 12 [TAX:28282], fiber protein  Viruses
    Human adenovirus type 5 [TAX:28285], fiber protein  Viruses
    Human adenovirus type 9 [TAX:10527], fiber protein  Viruses
    Human adenovirus type 41 [TAX:10524], fiber protein  Viruses
    Canine adenovirus [TAX:10537] [RS:NC_001734]  Viruses
    Fowl adenovirus A [TAX:19006] [RS:NC_001720]  Viruses
    Swine vesicular disease virus (STRAIN H/3 '76) [TAX:12076], VP1, 2, 3  Viruses
    Swine vesicular disease virus (STRAIN UKG/27/72) [TAX:12077], VP1, 2, 3  Viruses
  ASAM, CLMP; adipocyte-specific adhesion molecule [KO:K06789]
  GPA33; glycoprotein A33 (transmembrane) [KO:K06790]
  IGSF11; immunoglobulin superfamily, member 11 [KO:K06791]
    K06791 IGSF11; immunoglobulin superfamily, member 11  Cell adhesion molecules (CAMs)
  CRTAM; cytotoxic and regulatory T-cell molecule [KO:K16361]
    K06781 CADM1, IGSF4, NECL2, TSLC1; cell adhesion molecule 1  Cell adhesion molecules (CAMs)
    K16361 CRTAM; cytotoxic and regulatory T-cell molecule  Cell adhesion molecules (CAMs)
  UNC5; netrin receptor unc-5 [KO:K07521]
    K06784 ROBO4; roundabout, axon guidance receptor 4  Cell adhesion molecules (CAMs)
    K16362 FLRT; leucine-rich repeat transmembrane protein FLRT  Cell adhesion molecules (CAMs)
    K06843 NTN1; netrin 1  Other cell surface / pericellular molecules

## 2. Integrin Family
Beta1 integrins
  VLA-1
    ITGA1; integrin alpha 1 [KO:K06480]
    ITGB1; integrin beta 1 [KO:K05719]
      K06236 COL1AS; collagen, type I/II/III/V/XI/XXIV/XXVII, alpha  Extracellular matrix (ECM) components
      K06237 COL4A; collagen, type IV, alpha  Extracellular matrix (ECM) components
      K06238 COL6A; collagen, type VI, alpha  Extracellular matrix (ECM) components
      Laminin-1  Extracellular matrix (ECM) components
        ------ LAMA1; laminin, alpha 1 [HSA:284217] [KO:K05637]
        K05636 LAMB1; laminin, beta 1
        K05635 LAMC1; laminin, gamma 1
      Laminin-2  Extracellular matrix (ECM) components
        ------ LAMA2; laminin, alpha 2 [HSA:3908] [KO:K05637]
        K05636 LAMB1; laminin, beta 1
        K05635 LAMC1; laminin, gamma 1
      K06529  SEMA7, CD108; semaphorin 7  Other cell surface / pericellular molecules
      enterotoxin type A, putative [SAC:SACOL1657]  Bacterial pathogens
      seb; staphylococcal enterotoxin B [SAC:SACOL0907]  Bacterial pathogens
      K11043 tst; toxic shock syndrome toxin-1  Bacterial pathogens
      sec3; enterotoxin typeC3 [SAV:SAV2009]  Bacterial pathogens
      speA3; exotoxin type A - phage associated [SPG:SpyM3_1301]  Bacterial pathogens
  VLA-2
    ITGA2; integrin alpha 2 [KO:K06481]
    ITGB1; integrin beta 1 [KO:K05719]
      VLA-3  Cell adhesion molecules (CAMs)
        K06482 ITGA3; integrin alpha 3
        K05719 ITGB1; integrin beta 1
      K05689 CDHE, CDH1; cadherin 1, type 1, E-cadherin  Cell adhesion molecules (CAMs)
      K06236 COL1AS; collagen, type I/II/III/V/XI/XXIV/XXVII, alpha  Extracellular matrix (ECM) components
      K06237 COL4A; collagen, type IV, alpha  Extracellular matrix (ECM) components
      Laminin-1  Extracellular matrix (ECM) components
        ------ LAMA1; laminin, alpha 1 [HSA:284217] [KO:K05637]
        K05636 LAMB1; laminin, beta 1
        K05635 LAMC1; laminin, gamma 1
      Laminin-2  Extracellular matrix (ECM) components
        ------ LAMA2; laminin, alpha 2 [HSA:3908] [KO:K05637]
        K05636 LAMB1; laminin, beta 1
        K05635 LAMC1; laminin, gamma 1
      K06252 TN; tenascin  Extracellular matrix (ECM) components
      K06255 HSPG2; heparan sulfate proteoglycan 2 (perlecan)  Extracellular matrix (ECM) components
      K06248 CHAD; chondroadherin  Extracellular matrix (ECM) components
      K01388 MMP1; matrix metalloproteinase-1 (interstitial collagenase) [EC:3.4.24.7]  Soluble ligands
      enterotoxin type A, putative [SAC:SACOL1657]  Bacterial pathogens
      seb; staphylococcal enterotoxin B [SAC:SACOL0907]  Bacterial pathogens
      K11043 tst; toxic shock syndrome toxin-1  Bacterial pathogens
      sec3; enterotoxin typeC3 [SAV:SAV2009]  Bacterial pathogens
      speA3; exotoxin type A - phage associated [SPG:SpyM3_1301]  Bacterial pathogens
      Echovirus 1 (strain Farouk / ATCC VR-1038) [TAX:103908], VP1, 2, 3, 4  Viruses
  VLA-3
    ITGA3; integrin alpha 3 [KO:K06482]
    ITGB1; integrin beta 1 [KO:K05719]
      VLA-2  Cell adhesion molecules (CAMs)
        K06481 ITGA2; integrin alpha 2
        K05719 ITGB1; integrin beta 1
      VLA-3  Cell adhesion molecules (CAMs)
        K06482 ITGA3; integrin alpha 3
        K05719 ITGB1; integrin beta 1
      K06237 COL4A; collagen, type IV, alpha  Extracellular matrix (ECM) components
      Laminin-2  Extracellular matrix (ECM) components
        ------ LAMA2; laminin, alpha 2 [HSA:3908] [KO:K05637]
        K05636 LAMB1; laminin, beta 1
        K05635 LAMC1; laminin, gamma 1
      Laminin-5  Extracellular matrix (ECM) components
        ------ LAMA3; laminin, alpha 3 [HSA:3909] [KO:06240]
        K06244 LAMB3; laminin, beta 3
        K06246 LAMC2; laminin, gamma 2
      Laminin-10  Extracellular matrix (ECM) components
        ------ LAMA5; laminin, alpha 5 [HSA:3911] [KO:06240]
        K05636 LAMB1; laminin, beta 1
        K05635 LAMC1; laminin, gamma 1
      Laminin-11  Extracellular matrix (ECM) components
        ------ LAMA5; laminin, alpha 5 [HSA:3911] [KO:06240]
        K06243 LAMB2; laminin, beta 2
        K05635 LAMC1; laminin, gamma 1
      K16857  THBS1; thrombospondin 1  Extracellular matrix (ECM) components
      K04659  THBS2S; thrombospondin 2/3/4/5  Extracellular matrix (ECM) components
      K06249 RELN; reelin [EC:3.4.21.-]  Extracellular matrix (ECM) components
      K06826 NID; nidogen (entactin)  Extracellular matrix (ECM) components
      K06831 LGALS3; galectin-3  Other cell surface / pericellular molecules
      K06832 LGALS8; galectin-8  Other cell surface / pericellular molecules
      enterotoxin type A, putative [SAC:SACOL1657]  Bacterial pathogens
      seb; staphylococcal enterotoxin B [SAC:SACOL0907]  Bacterial pathogens
      K11043 tst; toxic shock syndrome toxin-1  Bacterial pathogens
      sec3; enterotoxin typeC3 [SAV:SAV2009]  Bacterial pathogens
      speA3; exotoxin type A - phage associated [SPG:SpyM3_1301]  Bacterial pathogens
      putative invasin  [YPS:YPTB1572]  Bacterial pathogens
      putative invasin [YPS:YPTB1668]  Bacterial pathogens
      Human herpesvirus 8 [TAX:37296] [RS:NC_00340], gB  Viruses
  VLA-4
    ITGA4; integrin alpha 4 [KO:K06483]
    ITGB1; integrin beta 1 [KO:K05719]
      K06756 NRCAM; neuronal cell adhesion molecule  Cell adhesion molecules (CAMs)
      K06527 VCAM1; vascular cell adhesion molecule 1  Cell adhesion molecules (CAMs)
      K06578 LU; Lutheran blood group glycoprotein  Cell adhesion molecules (CAMs)
      K06735 JAM2; junctional adhesion molecule 2  Cell adhesion molecules (CAMs)
      K05717 FN1; fibronectin 1  Extracellular matrix (ECM) components
      K06250 SPP1, BNSP, OPN; secreted phosphoprotein 1  Extracellular matrix (ECM) components
      K03900 VWF; von Willebrand factor  Extracellular matrix (ECM) components
      K05625 TGM2; transglutaminase 2 [EC:2.3.2.13]  Soluble ligands
      K03917 F13A1; coagulation factor XIII A1 polypeptide [EC:2.3.2.13]  Soluble ligands
      K03906 F13B; coagulation factor XIII B polypeptide  Soluble ligands
      K01315 PLG; plasminogen [EC:3.4.21.7]  Soluble ligands
      K06828 MDK; midkine  Soluble ligands
      K16655 MIA; melanoma inhibitory activity protein  Soluble ligands
      enterotoxin type A, putative [SAC:SACOL1657]  Bacterial pathogens
      seb; staphylococcal enterotoxin B [SAC:SACOL0907]  Bacterial pathogens
      K11043 tst; toxic shock syndrome toxin-1  Bacterial pathogens
      sec3; enterotoxin typeC3 [SAV:SAV2009]  Bacterial pathogens
      speA3; exotoxin type A - phage associated [SPG:SpyM3_1301]  Bacterial pathogens
      putative invasin  [YPS:YPTB1572]  Bacterial pathogens
      putative invasin [YPS:YPTB1668]  Bacterial pathogens
      Murine polyomavirus [TAX:10634] [RS:NC_001515], VP1, 2  Viruses
  VLA-5
    ITGA5; integrin alpha 5 [KO:K06484]
    ITGB1; integrin beta 1 [KO:K05719]
      K06550 L1CAM; L1 cell adhesion molecule  Cell adhesion molecules (CAMs)
      K16493 PCDHA; protocadherin alpha  Cell adhesion molecules (CAMs)
      K03161 TNFSF5, CD40L; tumor necrosis factor ligand superfamily member 5  Cell adhesion molecules (CAMs)
      K06257 SDC1; syndecan 1  Cell adhesion molecules (CAMs)
      K16338 SDC4; syndecan 4  Cell adhesion molecules (CAMs)
      K06823 COL18A; collagen, type XVIII, alpha  Extracellular matrix (ECM) components
      K05717 FN1; fibronectin 1  Extracellular matrix (ECM) components
      K05625 TGM2; transglutaminase 2 [EC:2.3.2.13]  Soluble ligands
      K16655 MIA; melanoma inhibitory activity protein  Soluble ligands
      K06836 ADAM15; disintegrin and metalloproteinase domain-containing protein 15 [EC:3.4.24.-]  Other cell surface / pericellular molecules
      K06059 ADAM17, TACE; disintegrin and metalloproteinase domain-containing protein 17 [EC:3.4.24.86]  Other cell surface / pericellular molecules
      enterotoxin type A, putative [SAC:SACOL1657]  Bacterial pathogens
      seb; staphylococcal enterotoxin B [SAC:SACOL0907]  Bacterial pathogens
      K11043 tst; toxic shock syndrome toxin-1  Bacterial pathogens
      sec3; enterotoxin typeC3 [SAV:SAV2009]  Bacterial pathogens
      speA3; exotoxin type A - phage associated [SPG:SpyM3_1301]  Bacterial pathogens
      putative invasin  [YPS:YPTB1572]  Bacterial pathogens
      putative invasin [YPS:YPTB1668]  Bacterial pathogens
      ipaB; IpaB, secreted by the Mxi-Spa secretion machinery, required for entry into epithelial cells [SFL:CP0128]  Bacterial pathogens
      ipaC; IpaC, secreted by the Mxi-Spa secretion machinery, required for entry into epithelial cells [SFL:CP0127]  Bacterial pathogens
      ipaD; IpaD, secreted by the Mxi-Spa machinery, required for entry of bacteria into epithelial cells [SFL:CP0126]  Bacterial pathogens
      fimD, fhaE; fimbrial adhesin [BPE:BP1883]  Bacterial pathogens
      fhaC; hemolysin activator-like protein [BPE:BP1884]  Bacterial pathogens
      fhaS; adhesin [BPE:BP2667]  Bacterial pathogens
      fhaL; adhesin [BPE:BP2907]  Bacterial pathogens
      fhaB; filamentous hemagglutinin/adhesin [BPE:BP1879]  Bacterial pathogens
      Foot-and-mouth disease virus A [TAX:12111] [RS:NC_011450], VP1  Viruses
      Foot-and-mouth disease virus Asia 1 [TAX:110195] [RS:NC_004915], VP1  Viruses
      Foot-and-mouth disease virus C [TAX:12116] [RS:NC_002554], VP1  Viruses
      Foot-and-mouth disease virus O [TAX:12118] [RS:NC_004004], VP1  Viruses
      Foot-and-mouth disease virus SAT 1 [TAX:12122] [RS:NC_011451], VP1  Viruses
      Foot-and-mouth disease virus SAT 2 [TAX:35292] [RS:NC_003992], VP1  Viruses
      Foot-and-mouth disease virus SAT 3 [TAX:12123] [RS:NC_011452], VP1  Viruses
  VLA-6
    ITGA6; integrin alpha 6 [KO:K06485]
    ITGB1; integrin beta 1 [KO:K05719]
      Laminin-1  Extracellular matrix (ECM) components
        ------ LAMA1; laminin, alpha 1 [HSA:284217] [KO:K05637]
        K05636 LAMB1; laminin, beta 1
        K05635 LAMC1; laminin, gamma 1
      Laminin-2  Extracellular matrix (ECM) components
        ------ LAMA2; laminin, alpha 2 [HSA:3908] [KO:K05637]
        K05636 LAMB1; laminin, beta 1
        K05635 LAMC1; laminin, gamma 1
      Laminin-5  Extracellular matrix (ECM) components
        ------ LAMA3; laminin, alpha 3 [HSA:3909] [KO:06240]
        K06244 LAMB3; laminin, beta 3
        K06246 LAMC2; laminin, gamma 2
      Laminin-8  Extracellular matrix (ECM) components
        K06241 LAMA4; laminin, alpha 4
        K05636 LAMB1; laminin, beta 1
        K05635 LAMC1; laminin, gamma 1
      Laminin-10  Extracellular matrix (ECM) components
        ------ LAMA5; laminin, alpha 5 [HSA:3911] [KO:06240]
        K05636 LAMB1; laminin, beta 1
        K05635 LAMC1; laminin, gamma 1
      Laminin-11  Extracellular matrix (ECM) components
        ------ LAMA5; laminin, alpha 5 [HSA:3911] [KO:06240]
        K06243 LAMB2; laminin, beta 2
        K05635 LAMC1; laminin, gamma 1
      K06827 CTGF; connective tissue growth factor  Soluble ligands
      K06829 CYR61; cysteine rich protein 61  Soluble ligands
      K06828 MDK; midkine  Soluble ligands
      K06833 ADAM2; disintegrin and metalloproteinase domain-containing protein 2 [EC:3.4.24.-]  Other cell surface / pericellular molecules
      K06834 ADAM9; disintegrin and metalloproteinase domain-containing protein 9 [EC:3.4.24.-]  Other cell surface / pericellular molecules
      enterotoxin type A, putative [SAC:SACOL1657]  Bacterial pathogens
      seb; staphylococcal enterotoxin B [SAC:SACOL0907]  Bacterial pathogens
      K11043 tst; toxic shock syndrome toxin-1  Bacterial pathogens
      sec3; enterotoxin typeC3 [SAV:SAV2009]  Bacterial pathogens
      speA3; exotoxin type A - phage associated [SPG:SpyM3_1301]  Bacterial pathogens
      putative invasin  [YPS:YPTB1572]  Bacterial pathogens
      putative invasin [YPS:YPTB1668]  Bacterial pathogens
      Human papillomavirus type 16 [TAX:10581] [RS:NC_001526], L1  Viruses
  VLA-7
    ITGA7; integrin alpha 7 [KO:K06583]
    ITGB1; integrin beta 1 [KO:K05719]
      Laminin-1  Extracellular matrix (ECM) components
        ------ LAMA1; laminin, alpha 1 [HSA:284217] [KO:K05637]
        K05636 LAMB1; laminin, beta 1
        K05635 LAMC1; laminin, gamma 1
      Laminin-2  Extracellular matrix (ECM) components
        ------ LAMA2; laminin, alpha 2 [HSA:3908] [KO:K05637]
        K05636 LAMB1; laminin, beta 1
        K05635 LAMC1; laminin, gamma 1
      K06830 LGALS1; galectin-1  Other cell surface / pericellular molecules
      enterotoxin type A, putative [SAC:SACOL1657]  Bacterial pathogens
      seb; staphylococcal enterotoxin B [SAC:SACOL0907]  Bacterial pathogens
      K11043 tst; toxic shock syndrome toxin-1  Bacterial pathogens
      sec3; enterotoxin typeC3 [SAV:SAV2009]  Bacterial pathogens
      speA3; exotoxin type A - phage associated [SPG:SpyM3_1301]  Bacterial pathogens
  VLA-8
    ITGA8; integrin alpha 8 [KO:K06584]
    ITGB1; integrin beta 1 [KO:K05719]
      K06520 CD99, MIC2; CD99 antigen  Cell adhesion molecules (CAMs)
      K05717 FN1; fibronectin 1  Extracellular matrix (ECM) components
      K06252 TN; tenascin  Extracellular matrix (ECM) components
      K06251 VTN; vitronectin  Extracellular matrix (ECM) components
      K06824 NPNT; nephronectin  Extracellular matrix (ECM) components
      K06250 SPP1, BNSP, OPN; secreted phosphoprotein 1  Extracellular matrix (ECM) components
      K13375 TGFB1; transforming growth factor beta-1  Soluble ligands
      K13376 TGFB2; transforming growth factor beta-2  Soluble ligands
      K13377 TGFB3; transforming growth factor beta-3  Soluble ligands
      K04384 TGFBN; transforming growth factor beta, invertebrate  Soluble ligands
      enterotoxin type A, putative [SAC:SACOL1657]  Bacterial pathogens
      seb; staphylococcal enterotoxin B [SAC:SACOL0907]  Bacterial pathogens
      K11043 tst; toxic shock syndrome toxin-1  Bacterial pathogens
      sec3; enterotoxin typeC3 [SAV:SAV2009]  Bacterial pathogens
      speA3; exotoxin type A - phage associated [SPG:SpyM3_1301]  Bacterial pathogens
  VLA-9
    ITGA9; integrin alpha 9 [KO:K06585]
    ITGB1; integrin beta 1 [KO:K05719]
      K06527 VCAM1; vascular cell adhesion molecule 1  Cell adhesion molecules (CAMs)
      K06252 TN; tenascin  Extracellular matrix (ECM) components
      K06250 SPP1, BNSP, OPN; secreted phosphoprotein 1  Extracellular matrix (ECM) components
      K03900 VWF; von Willebrand factor  Extracellular matrix (ECM) components
      K05625 TGM2; transglutaminase 2 [EC:2.3.2.13]  Soluble ligands
      K03917 F13A1; coagulation factor XIII A1 polypeptide [EC:2.3.2.13]  Soluble ligands
      K03906 F13B; coagulation factor XIII B polypeptide  Soluble ligands
      K01315 PLG; plasminogen [EC:3.4.21.7]  Soluble ligands
      K05449 VEGFC_D; vascular endothelial growth factor C/D  Soluble ligands
      K06835 ADAM12; disintegrin and metalloproteinase domain-containing protein 12 [EC:3.4.24.-]  Other cell surface / pericellular molecules
      K06836 ADAM15; disintegrin and metalloproteinase domain-containing protein 15 [EC:3.4.24.-]  Other cell surface / pericellular molecules
      enterotoxin type A, putative [SAC:SACOL1657]  Bacterial pathogens
      seb; staphylococcal enterotoxin B [SAC:SACOL0907]  Bacterial pathogens
      K11043 tst; toxic shock syndrome toxin-1  Bacterial pathogens
      sec3; enterotoxin typeC3 [SAV:SAV2009]  Bacterial pathogens
      speA3; exotoxin type A - phage associated [SPG:SpyM3_1301]  Bacterial pathogens
  alpha 10 beta 1
    ITGA10; integrin alpha 10 [KO:K06586]
    ITGB1; integrin beta 1 [KO:K05719]
      K06237 COL4A; collagen, type IV, alpha  Extracellular matrix (ECM) components
      K06238 COL6A; collagen, type VI, alpha  Extracellular matrix (ECM) components
      enterotoxin type A, putative [SAC:SACOL1657]  Bacterial pathogens
      seb; staphylococcal enterotoxin B [SAC:SACOL0907]  Bacterial pathogens
      K11043 tst; toxic shock syndrome toxin-1  Bacterial pathogens
      sec3; enterotoxin typeC3 [SAV:SAV2009]  Bacterial pathogens
      speA3; exotoxin type A - phage associated [SPG:SpyM3_1301]  Bacterial pathogens
  alpha 11 beta 1
    ITGA11; integrin alpha 11 [KO:K06587]
    ITGB1; integrin beta 1 [KO:K05719]
      K06236 COL1AS; collagen, type I/II/III/V/XI/XXIV/XXVII, alpha  Extracellular matrix (ECM) components
      enterotoxin type A, putative [SAC:SACOL1657]  Bacterial pathogens
      seb; staphylococcal enterotoxin B [SAC:SACOL0907]  Bacterial pathogens
      K11043 tst; toxic shock syndrome toxin-1  Bacterial pathogens
      sec3; enterotoxin typeC3 [SAV:SAV2009]  Bacterial pathogens
      speA3; exotoxin type A - phage associated [SPG:SpyM3_1301]  Bacterial pathogens
  alpha V beta 1
    ITGAV; integrin alpha V [KO:K06487]
    ITGB1; integrin beta 1 [KO:K05719]
      K06581 ICAM4; intercellular adhesion molecule 4  Cell adhesion molecules (CAMs)
      K05717 FN1; fibronectin 1  Extracellular matrix (ECM) components
      K06251 VTN; vitronectin  Extracellular matrix (ECM) components
      K13375 TGFB1; transforming growth factor beta-1  Soluble ligands
      K13376 TGFB2; transforming growth factor beta-2  Soluble ligands
      K13377 TGFB3; transforming growth factor beta-3  Soluble ligands
      K04384 TGFBN; transforming growth factor beta, invertebrate  Soluble ligands
      enterotoxin type A, putative [SAC:SACOL1657]  Bacterial pathogens
      Line #1
      seb; staphylococcal enterotoxin B [SAC:SACOL0907]  Bacterial pathogens
      K11043 tst; toxic shock syndrome toxin-1  Bacterial pathogens
      sec3; enterotoxin typeC3 [SAV:SAV2009]  Bacterial pathogens
      speA3; exotoxin type A - phage associated [SPG:SpyM3_1301]  Bacterial pathogens
      putative invasin  [YPS:YPTB1572]  Bacterial pathogens
      putative invasin [YPS:YPTB1668]  Bacterial pathogens
      Human adenovirus type 2 [TAX:10515], penton base protein  Viruses
      Human adenovirus type 5 [TAX:28285], penton base protein  Viruses
      Echovirus 22 (strain Harris) [TAX:103911], VP1  Viruses
      Foot-and-mouth disease virus A [TAX:12111] [RS:NC_011450], VP1  Viruses
      Foot-and-mouth disease virus Asia 1 [TAX:110195] [RS:NC_004915], VP1  Viruses
      Foot-and-mouth disease virus C [TAX:12116] [RS:NC_002554], VP1  Viruses
      Foot-and-mouth disease virus O [TAX:12118] [RS:NC_004004], VP1  Viruses
      Foot-and-mouth disease virus SAT 1 [TAX:12122] [RS:NC_011451], VP1  Viruses
      Foot-and-mouth disease virus SAT 2 [TAX:35292] [RS:NC_003992], VP1  Viruses
      Foot-and-mouth disease virus SAT 3 [TAX:12123] [RS:NC_011452], VP1  Viruses
Beta2 integrins
  LFA-1
    ITGAL; integrin alpha L [KO:K05718]
    ITGB2; integrin beta 2 [KO:K06464]
      K06490 ICAM1; intercellular adhesion molecule 1  Cell adhesion molecules (CAMs)
      K06523 ICAM2; intercellular adhesion molecule 2  Cell adhesion molecules (CAMs)
      K06486 ICAM3; intercellular adhesion molecule 3  Cell adhesion molecules (CAMs)
      K06581 ICAM4; intercellular adhesion molecule 4  Cell adhesion molecules (CAMs)
      K06769 ICAM5, TLCN; intercellular adhesion molecule 5  Cell adhesion molecules (CAMs)
      K06567 CD226, DNAM1; CD226 antigen  Cell adhesion molecules (CAMs)
      K06089 F11R, JAM1; junctional adhesion molecule 1  Cell adhesion molecules (CAMs)
      enterotoxin type A, putative [SAC:SACOL1657]  Bacterial pathogens
      seb; staphylococcal enterotoxin B [SAC:SACOL0907]  Bacterial pathogens
      K11043 tst; toxic shock syndrome toxin-1  Bacterial pathogens
      sec3; enterotoxin typeC3 [SAV:SAV2009]  Bacterial pathogens
      speA3; exotoxin type A - phage associated [SPG:SpyM3_1301]  Bacterial pathogens
      hlyA; hemolysin A [ECS:pO157p18]  Bacterial pathogens
  CR3, Mac-1
    ITGAM; integrin alpha M [KO:K06461]
    ITGB2; integrin beta 2 [KO:K06464]
      K06490 ICAM1; intercellular adhesion molecule 1  Cell adhesion molecules (CAMs)
      K06523 ICAM2; intercellular adhesion molecule 2  Cell adhesion molecules (CAMs)
      K06581 ICAM4; intercellular adhesion molecule 4  Cell adhesion molecules (CAMs)
      K06785 JAM3; junctional adhesion molecule 3  Cell adhesion molecules (CAMs)
      K06527 VCAM1; vascular cell adhesion molecule 1  Cell adhesion molecules (CAMs)
      K06514 THY1, CD90; Thy-1 cell surface antigen  Cell adhesion molecules (CAMs)
      K06494 SELE; selectin, endothelial cell  Cell adhesion molecules (CAMs)
      K03161 TNFSF5, CD40L; tumor necrosis factor ligand superfamily member 5  Cell adhesion molecules (CAMs)
      K06563 CD209; CD209 antigen  Cell adhesion molecules (CAMs)
      K03903 FGA; fibrinogen alpha chain  Soluble ligands
      K03904 FGB; fibrinogen beta chain  Soluble ligands
      K03905 FGG; fibrinogen gamma chain  Soluble ligands
      K03990 C3; complement component 3  Soluble ligands
      K01314 F10; coagulation factor X [EC:3.4.21.6]  Soluble ligands
      K06830 LGALS1; galectin-1  Other cell surface / pericellular molecules
      K06831 LGALS3; galectin-3  Other cell surface / pericellular molecules
      K04550 LRP1, CD91; low-density lipoprotein receptor-related protein 1 (alpha-2-macroglobulin receptor)  Other cell surface / pericellular molecules
      enterotoxin type A, putative [SAC:SACOL1657]  Bacterial pathogens
      seb; staphylococcal enterotoxin B [SAC:SACOL0907]  Bacterial pathogens
      K11043 tst; toxic shock syndrome toxin-1  Bacterial pathogens
      sec3; enterotoxin typeC3 [SAV:SAV2009]  Bacterial pathogens
      speA3; exotoxin type A - phage associated [SPG:SpyM3_1301]  Bacterial pathogens
      Mycobacterium tuberculosis H37Rv [TAX:83332] [GN:mtu]  Bacterial pathogens
      Legionella pneumophila str. Lens [TAX:297245] [GN:lpf]  Bacterial pathogens
      ptxA; pertussis toxin subunit 1 [EC:2.4.2.-] [BPE:BP3783]  Bacterial pathogens
      ptxB; pertussis toxin subunit 2 [BPE:BP3784]  Bacterial pathogens
      ptxC; pertussis toxin subunit 3 [BPE:BP3787]  Bacterial pathogens
      ptxD; pertussis toxin subunit 4 [BPE:BP3785]  Bacterial pathogens
      ptxE; pertussis toxin subunit 5 [BPE:BP3786]  Bacterial pathogens
      fhaC; hemolysin activator-like protein [BPE:BP1884]  Bacterial pathogens
      fhaS; adhesin [BPE:BP2667]  Bacterial pathogens
      fhaL; adhesin [BPE:BP2907]  Bacterial pathogens
      fhaB; filamentous hemagglutinin/adhesin [BPE:BP1879]  Bacterial pathogens
  p150/95
    ITGAX; integrin alpha X [KO:K06462]
    ITGB2; integrin beta 2 [KO:K06464]
      K06581 ICAM4; intercellular adhesion molecule 4  Cell adhesion molecules (CAMs)
      K03903 FGA; fibrinogen alpha chain  Soluble ligands
      K03904 FGB; fibrinogen beta chain  Soluble ligands
      K03905 FGG; fibrinogen gamma chain  Soluble ligands
      K03990 C3; complement component 3  Soluble ligands
      K01315 PLG; plasminogen [EC:3.4.21.7]  Soluble ligands
      enterotoxin type A, putative [SAC:SACOL1657]  Bacterial pathogens
      seb; staphylococcal enterotoxin B [SAC:SACOL0907]  Bacterial pathogens
      K11043 tst; toxic shock syndrome toxin-1  Bacterial pathogens
      sec3; enterotoxin typeC3 [SAV:SAV2009]  Bacterial pathogens
      speA3; exotoxin type A - phage associated [SPG:SpyM3_1301]  Bacterial pathogens
      Mycobacterium tuberculosis H37Rv [TAX:83332] [GN:mtu]  Bacterial pathogens
      Bovine leukemia virus [TAX:11901] [RS:NC_001414]  Viruses
  alpha D beta 2
    ITGAD; integrin alpha D [KO:K06594]
    ITGB2; integrin beta 2 [KO:K06464]
      K06486 ICAM3; intercellular adhesion molecule 3  Cell adhesion molecules (CAMs)
      K06527 VCAM1; vascular cell adhesion molecule 1  Cell adhesion molecules (CAMs)
      enterotoxin type A, putative [SAC:SACOL1657]  Bacterial pathogens
      seb; staphylococcal enterotoxin B [SAC:SACOL0907]  Bacterial pathogens
      K11043 tst; toxic shock syndrome toxin-1  Bacterial pathogens
      sec3; enterotoxin typeC3 [SAV:SAV2009]  Bacterial pathogens
      speA3; exotoxin type A - phage associated [SPG:SpyM3_1301]  Bacterial pathogens
Beta3 integrins
  alpha IIb  beta 3
    ITGA2B; integrin alpha 2B [KO:K06476]
    ITGB3; integrin beta 3 [KO:K06493]
      K06581 ICAM4; intercellular adhesion molecule 4  Cell adhesion molecules (CAMs)
      K06798 CDH6; cadherin 6, type 2, K-cadherin  Cell adhesion molecules (CAMs)
      K03161 TNFSF5, CD40L; tumor necrosis factor ligand superfamily member 5  Cell adhesion molecules (CAMs)
      K06251 VTN; vitronectin  Extracellular matrix (ECM) components
      K05717 FN1; fibronectin 1  Extracellular matrix (ECM) components
      K03900 VWF; von Willebrand factor  Extracellular matrix (ECM) components
      K04659 THBS2S; thrombospondin 2/3/4/5  Extracellular matrix (ECM) components
      K03903 FGA; fibrinogen alpha chain  Soluble ligands
      K03904 FGB; fibrinogen beta chain  Soluble ligands
      K03905 FGG; fibrinogen gamma chain  Soluble ligands
      K06829 CYR61; cysteine rich protein 61  Soluble ligands
      K06827 CTGF; connective tissue growth factor  Soluble ligands
      K01313 F2; coagulation factor II (thrombin) [EC:3.4.21.5]  Soluble ligands
      speB; pyrogenic exotoxin B [EC:3.4.22.10] [SPG:SpyM3_1742]  Bacterial pathogens
      membrane-associated protein P66 [BBU:BB0603]  Bacterial pathogens
      Sin Nombre virus [TAX:37705] [RS:NC_005215], G1, G2  Viruses
  VNR
    ITGAV; integrin alpha V [KO:K06487]
    ITGB3; integrin beta 3 [KO:K06493]
      K06550 L1CAM; L1 cell adhesion molecule  Cell adhesion molecules (CAMs)
      K06471 PECAM1, CD31; platelet/endothelial cell adhesion molecule  Cell adhesion molecules (CAMs)
      K06581 ICAM4; intercellular adhesion molecule 4  Cell adhesion molecules (CAMs)
      K06257 SDC1; syndecan 1  Cell adhesion molecules (CAMs)
      K06514 THY1, CD90; Thy-1 cell surface antigen  Cell adhesion molecules (CAMs)
      K06251 VTN; vitronectin  Extracellular matrix (ECM) components
      K05717 FN1; fibronectin 1  Extracellular matrix (ECM) components
      K03900 VWF; von Willebrand factor  Extracellular matrix (ECM) components
      K06825 FBN1; fibrillin 1  Extracellular matrix (ECM) components
      K06250 SPP1, BNSP, OPN; secreted phosphoprotein 1  Extracellular matrix (ECM) components
      K06252 TN; tenascin  Extracellular matrix (ECM) components
      K06253 IBSP; integrin binding sialoprotein  Extracellular matrix (ECM) components
      K04659 THBS2S; thrombospondin 2/3/4/5  Extracellular matrix (ECM) components
      K06236 COL1AS; collagen, type I/II/III/V/XI/XXIV/XXVII, alpha  Extracellular matrix (ECM) components
      K06237 COL4A; collagen, type IV, alpha  Extracellular matrix (ECM) components
      K06823 COL18A; collagen, type XVIII, alpha  Extracellular matrix (ECM) components
      K03903 FGA; fibrinogen alpha chain  Soluble ligands
      K03904 FGB; fibrinogen beta chain  Soluble ligands
      K03905 FGG; fibrinogen gamma chain  Soluble ligands
      K06829 CYR61; cysteine rich protein 61  Soluble ligands
      K06827 CTGF; connective tissue growth factor  Soluble ligands
      K01398 MMP2; matrix metalloproteinase-2 (gelatinase A) [EC:3.4.24.24]  Soluble ligands
      K01315 PLG; plasminogen [EC:3.4.21.7]  Soluble ligands
      K06836 ADAM15; disintegrin and metalloproteinase domain-containing protein 15 [EC:3.4.24.-]  Other cell surface / pericellular molecules
      K06837 ADAM23; disintegrin and metalloproteinase domain-containing protein 23 [EC:3.4.24.-]  Other cell surface / pericellular molecules
      speB; pyrogenic exotoxin B [EC:3.4.22.10] [SPG:SpyM3_1742]  Bacterial pathogens
      membrane-associated protein P66 [BBU:BB0603]  Bacterial pathogens
      Human adenovirus type 2 [TAX:10515], penton base protein  Viruses
      Human herpesvirus 1 [TAX:10298] [RS:NC_001806], gH  Viruses
      Human coxsackievirus A9 (strain Griggs) [TAX:12068], VP1  Viruses
      Human coxsackievirus A9B [TAX:145389], VP1  Viruses
      Foot-and-mouth disease virus A [TAX:12111] [RS:NC_011450], VP1  Viruses
      Foot-and-mouth disease virus Asia 1 [TAX:110195] [RS:NC_004915], VP1  Viruses
      Foot-and-mouth disease virus C [TAX:12116] [RS:NC_002554], VP1  Viruses
      Foot-and-mouth disease virus O [TAX:12118] [RS:NC_004004], VP1  Viruses
      Foot-and-mouth disease virus SAT 1 [TAX:12122] [RS:NC_011451], VP1  Viruses
      Foot-and-mouth disease virus SAT 2 [TAX:35292] [RS:NC_003992], VP1  Viruses
      Foot-and-mouth disease virus SAT 3 [TAX:12123] [RS:NC_011452], VP1  Viruses
      Human adenovirus type 5 [TAX:28285], penton base protein  Viruses
      Human immunodeficiency virus 1 [TAX:11676] [RS:NC_001802], gp120, 41  Viruses
      Sin Nombre virus [TAX:37705] [RS:NC_005215], G1, G2  Viruses
      Echovirus 9 (strain Barty) [TAX:103914], VP1  Viruses
      Echovirus 22 (strain Harris) [TAX:103911], VP1  Viruses
Beta4 integrins
  alpha 6 beta 4
    ITGA6; integrin alpha 6 [KO:K06485]
    ITGB4; integrin beta 4 [KO:K06525]
      K06257 SDC1; syndecan 1  Cell adhesion molecules (CAMs)
      K16338 SDC4; syndecan 4  Cell adhesion molecules (CAMs)
      Laminin-1  Extracellular matrix (ECM) components
        ------ LAMA1; laminin, alpha 1 [HSA:284217] [KO:K05637]
        K05636 LAMB1; laminin, beta 1
        K05635 LAMC1; laminin, gamma 1
      Laminin-2  Extracellular matrix (ECM) components
        ------ LAMA2; laminin, alpha 2 [HSA:3908] [KO:K05637]
        K05636 LAMB1; laminin, beta 1
        K05635 LAMC1; laminin, gamma 1
      Laminin-5  Extracellular matrix (ECM) components
        ------ LAMA3; laminin, alpha 3 [HSA:3909] [KO:06240]
        K06244 LAMB3; laminin, beta 3
        K06246 LAMC2; laminin, gamma 2
      Human papillomavirus type 16 [TAX:10581] [RS:NC_001526], L1  Viruses
Beta5 integrins
  alpha V beta 5
    ITGAV; integrin alpha V [KO:K06487]
    ITGB5; integrin beta 5 [KO:K06588]
      K06581 ICAM4; intercellular adhesion molecule 4  Cell adhesion molecules (CAMs)
      K06257 SDC1; syndecan 1  Cell adhesion molecules (CAMs)
      K06823 COL18A; collagen, type XVIII, alpha  Extracellular matrix (ECM) components
      K06251 VTN; vitronectin  Extracellular matrix (ECM) components
      K06253 IBSP; integrin binding sialoprotein  Extracellular matrix (ECM) components
      K13375 TGFB1; transforming growth factor beta-1  Soluble ligands
      K13376 TGFB2; transforming growth factor beta-2  Soluble ligands
      K13377 TGFB3; transforming growth factor beta-3  Soluble ligands
      K04384 TGFBN; transforming growth factor beta, invertebrate  Soluble ligands
      K06829 CYR61; cysteine rich protein 61  Soluble ligands
      Human adenovirus type 12 [TAX:28282], penton base protein  Viruses
      Human adenovirus type 2 [TAX:10515], penton base protein  Viruses
      Adeno-associated virus 2 [TAX:10804] [RS:NC_001401], VP1, 2, 3  Viruses
Beta6 integrins
  alpha V beta 6
    ITGAV; integrin alpha V [KO:K06487]
    ITGB6; integrin beta 6 [KO:K06589]
      K05717 FN1; fibronectin 1  Extracellular matrix (ECM) components
      K06252 TN; tenascin  Extracellular matrix (ECM) components
